Kinetic measurements of one enzymatic reaction
Citrobacter freundii: beta-lactamase (EC 3.5.2.6), ampC (P05193). Source: In vitro antibacterial activity and beta-lactamase stability of SY5555, a new oral penem antibiotic (PMID 7811005).
  forward direction; rate law Michaelis-Menten; pH 6.8, 30 °C; Km(Cefteram) 3.4e-07 M, concentration(Cefteram) 0 to 0.0001 M
Enterobacter cloacae: beta-lactamase (EC 3.5.2.6), ampC (P05364). Source: In vitro antibacterial activity and beta-lactamase stability of SY5555, a new oral penem antibiotic (PMID 7811005).
  forward direction; rate law Michaelis-Menten; pH 6.8, 30 °C; concentration(Cefteram) 0 to 0.0001 M, Km(Cefteram) 1.7e-06 M
Pseudomonas aeruginosa: beta-lactamase (EC 3.5.2.6), ampC (P24735). Source: In vitro antibacterial activity and beta-lactamase stability of SY5555, a new oral penem antibiotic (PMID 7811005).
  forward direction; rate law Michaelis-Menten; pH 6.8, 30 °C; Km(Cefteram) 7.6e-06 M, concentration(Cefteram) 0 to 0.0001 M

Reaction: H2O + Cefteram <-> Substituted beta-amino acid (SABIO-RK)